Organism: Homo sapiens
Source: TRRUST v2
Content: regulatory links found by sentence-based text mining and checked by hand

Targets, direction not stated (1):
- EGR2 (early growth response 2): PMID 22510410

Transcription factor: SCD5 (stearoyl-CoA desaturase 5)
